MIBiG BGC0001260: terpendole E

Organism: Tolypocladium album (NCBI taxon 124418)
Biosynthetic class: terpene
Locus: AB725916.1, positions 3424-18699
Annotation: completeness unknown, quality questionable.

Compounds
- terpendole E: C28H39NO3, 437.2930 Da; SMILES [H][C@]12CC3=C(NC4=CC=CC=C34)[C@]1(C)[C@@]1(C)CC[C@]3([H])O[C@@H](C[C@@H](O)[C@@]3(C)[C@]1([H])CC2)C(C)(C)O; bioactivity: cytotoxic at 32.8 micromolar; database ids npatlas:NPA016267, pubchem:10094631

Genes, in cluster order
- terK (BAM84045.1): cytochrome P450 monooxygenase. predicted role: biosynthetic, additional; domains p450
- terC (BAM84046.1): prenyl transferase. predicted role: biosynthetic; domains fung_ggpps2
- terB (BAM84047.1): terpene cyclase
- terQ (BAM84048.1): cytochrome P450 monooxygenase. predicted role: biosynthetic, additional; domains p450
- terM (BAM84049.1): FAD-dependent monooxygenase. predicted role: other
- terP (BAM84050.1): cytochrome P450 monooxygenase. predicted role: biosynthetic, additional; domains p450
- terF (BAM84051.1): aromatic prenyl transferase. predicted role: biosynthetic; domains dmat

References: PMID 23261604, doi:10.1002/cbic.201300808